bromobenzene
Rattus, Comparative Toxicogenomics Database, MeSH C032036

Bromobenzene results in increased expression of protein:
- CYP2B1, CYP2B2, CYP2E1, GSTA2, GSTA3, GSTP1 (PMID 10547960)

Bromobenzene results in decreased expression of protein:
- CYP1A1, CYP1A2, CYP2C11 (PMID 10547960)
